Ubiquinone biosynthesis in Leishmania infantum

Class: Cofactor biosynthesis

Member: Ubiquinone biosynthesis protein COQ4 homolog, mitochondrial, gene LinJ09.1490, UniProt A4HU65, EC 4.1.1.130
  a 4-hydroxy-3-methoxy-5-(all-trans-polyprenyl)benzoate + H(+) = a 2-methoxy-6-(all-trans-polyprenyl)phenol + CO2 [RHEA:81179]
  Cofactors: Zn(2+)
  Location: Mitochondrion inner membrane; Peripheral membrane protein; Matrix side
  Function: Lyase that catalyzes the C1-decarboxylation of 4-hydroxy-3-methoxy-5-(all-trans-polyprenyl)benzoic acid into 2-methoxy-6-(all-trans-polyprenyl)phenol during ubiquinone biosynthesis.
  Evidence for the pathway: by sequence model
